CAMSAP2 (Homo sapiens): relations recorded in Comparative Toxicogenomics Database
Pathway Commons computed the links between genes from records about chemicals. Many just mean that two genes share a chemical or a treatment in the cited papers.

CAMSAP2 has its expression controlled by INS [PMID 28628672].
CAMSAP2 has its state changed by AQP7 [PMID 11972053, 32406909]; AQP9 [PMID 11972053, 19341753, 32406909]; AS3MT [PMID 28537708, 32406909]; CTSL [PMID 23968587, 32406909]; GSTO1 [PMID 16930657, 32406909]; PNP [PMID 12928150, 19248796, 32406909]; SLCO1B1 [PMID 16479312, 32406909].
CAMSAP2 is affected by 3-isobutyl-1-methyl-7H-xanthine [PMID 28628672]; Arsenic [PMID 25304211]; FR900359 [PMID 37730182]; Lactic Acid [PMID 30851411]; N(alpha)-methyl-L-tryptophan [PMID 31054353]; Zinc deficiency [PMID 18593933]; all-trans-retinoic acid [PMID 20488242, 23724009]; arsenite(3-) [PMID 32406909]; atrazine [PMID 22378314]; benzo[a]pyrene diol epoxide I [PMID 19150397]; bisphenol A [PMID 20678512, 33221593]; bisphenol F [PMID 28628672]; caffeine [PMID 35688186]; chloropicrin [PMID 26352163]; cisplatin [PMID 27392435]; cyclosporin A [PMID 20106945, 25562108]; dexamethasone [PMID 28628672]; diethylstilbestrol [PMID 36621641]; gallic acid [PMID 34408198]; hexadecanoic acid [PMID 28073184]; hydrogen peroxide [PMID 21179406]; indometacin [PMID 28628672]; ivermectin [PMID 32959892]; perfluorohexanesulfonic acid [PMID 25812627]; perfluorononanoic acid [PMID 25812627].
CAMSAP2 is affected by perfluorooctanoic acid [PMID 25812627]; sodium arsenite [PMID 33939924]; sunitinib [PMID 31533062]; testosterone enanthate [PMID 17440010]; valproic acid [PMID 25979313]; vorinostat [PMID 27188386].
CAMSAP2 is in a complex with CAPRIN1; G3BP1.